COL17A1 (collagen, type XVII, alpha 1)
Signalling relations curated in SPIKE. Organism: Homo sapiens.

- Interacts with: ITGB4 (IP) [PMID 9660880, 16713569]; ITGA6 [PMID 7790367]; PPL (IP) [PMID 16713569]; ACTN1 (IP) [PMID 16713569]; ACTN4 (IP) [PMID 16713569]